WP2540 (SBML model, repository egonw/xenobiotic-metabolism)
Converted automatically from a diagram. The converter did not recognize some arrows, so a reaction below may stand for an inhibition or another kind of link.

Publication: PMID 18451316

[STIMULATION:id31017] Invalid interaction type. [STIMULATION:id31018] Invalid interaction type. [STIMULATION:idf7039341] Invalid interaction type. [ReducedPhysicalStimulationReaction:id31018] Reaction should contain only one reactant and one product.


Species
- Periportal Liver
Necrosis: symbol species_0; initial 0
- demethylated methapyrilene: symbol species_1; initial 0; PubChem 157251
- f69df: symbol species_2; initial 0
- methapyrilene-S-oxide: symbol species_3; initial 0. Structure has been submitted to PubChem.
- Hepatotoxicity: symbol species_4; initial 0
- methapyrilene-S-oxide
glutathion conjugate: symbol species_5; initial 0
- GSH: symbol species_6; initial 0
- MP-Noxide: symbol species_7; initial 0
- CYPs: symbol species_8; initial 0
- Methapyrilene: symbol species_9; initial 0

Reactions
1. id31018: methapyrilene-S-oxide => methapyrilene-S-oxide
glutathion conjugate
   catalyst: GSH
   PMID 18303183, PMID 19523481
2. idf7039341: f69df => Hepatotoxicity
   PMID 9928682
3. id31017: f69df => Periportal Liver
Necrosis
   PMID 16823966
4. id7c4444c5 (biochemical reaction): Methapyrilene => f69df
   catalyst: CYPs
   PMID 18451316